microRNA: hsa-miR-103a-2-5p
Species: Mus musculus
Database: miRTarBase
Content: experimentally tested microRNA to target interactions; genes are those of the organism named

Weak evidence from HITS-CLIP聽, PMID 24038734 (1):
- Map1b (microtubule-associated protein 1B)
